# C1a-C1x:*-N1y:N1y-N1y; N1b-N1y:*-C1x:C1b+C8y-C1x+C8y
KEGG reaction class RC00081 (atom-type changes at the reaction centre, the different atoms and the matched atoms)

[Substrate-product pairs]
- 5,10-Methylenetetrahydrofolate / 5-Methyltetrahydrofolate

[Reactions]
- 5,10-Methylenetetrahydrofolate + 2 Reduced ferredoxin + 2 H+ <=> 5-Methyltetrahydrofolate + 2 Oxidized ferredoxin (R01217)
- 5-Methyltetrahydrofolate + NADP+ <=> 5,10-Methylenetetrahydrofolate + NADPH + H+ (R01224)
- 5-Methyltetrahydrofolate + NAD+ <=> 5,10-Methylenetetrahydrofolate + NADH + H+ (R07168)

[Pathways]
- One carbon pool by folate (rn00670)
- Carbon fixation pathways in prokaryotes (rn00720)
- Metabolic pathways (rn01100)
- Microbial metabolism in diverse environments (rn01120)
- Carbon metabolism (rn01200)

[Orthologs]
- methylenetetrahydrofolate reductase (NADH) [EC:1.5.1.54] (K00297)
- methionine synthase / methylenetetrahydrofolate reductase (NADH) [EC:2.1.1.13 1.5.1.54] (K24042)
- methylenetetrahydrofolate reductase (NADPH) [EC:1.5.1.53] (K25004)
- methylenetetrahydrofolate reductase [NAD(P)H] [EC:1.5.1.20] (K25009)
